Reactions and enzymes of one metabolic pathway
1. L-leucine + 2-oxoglutarate + dioxygen = 5-hydroxy-leucine + succinate + CO2
   enzyme:  (EC 1.14.11)
   note: natural substrates
   ids: MetaCyc RXN-16488
2. 5-hydroxy-leucine + 2-oxoglutarate + dioxygen = 5,5-dihydroxy-leucine + succinate + CO2
   enzyme:  (EC 1.14.11)
   note: natural substrates
   ids: MetaCyc RXN-16489
3. 4-methyl-proline + NADPH + H+ + dioxygen = 3-hydroxy-4-methyl-L-proline + NADP+ + H2O
   enzyme:  (EC 1.14.13)
   note: natural substrates
   ids: MetaCyc RXN-16492
4. 4-methyl-proline + NADH + H+ + dioxygen = 3-hydroxy-4-methyl-L-proline + NAD+ + H2O
   enzyme:  (EC 1.14.13)
   note: natural substrates
   ids: MetaCyc RXN-16492_WOP
5. 5,5-dihydroxy-leucine = 3-methyl-pyrroline-5-carboxylate + H2O + H+
   enzyme: no enzyme assigned
   note: natural substrates
   ids: MetaCyc RXN-16490
6. 3-methyl-pyrroline-5-carboxylate + NADH + H+ = 4-methyl-proline + NAD+
   enzyme: no enzyme assigned
   note: natural substrates
   ids: MetaCyc RXN-16491
Gene names in square brackets are Swiss-Prot proteins with that EC number.

Pathway: 3-hydroxy-4-methyl-proline biosynthesis (MetaCyc pathway; reactions matched in BKMS-react)